Tagln3 (MGI:MGI:1926784)
Organism: Mus musculus
Type: Gene Ontology causal activity model

Annotated activities:
- Tagln3 has no recorded molecular function [no data found: GO_REF:0000015]
- Tagln3 acts causally upstream of or within negative regulation of transcription by RNA polymerase II [direct assay: PMID 18480465]
Other statements:
- Tagln3 (located in nucleus) [direct assay: PMID 18480465]